Thermodynamics of the reactions of propanoyl-CoA carboxylase (EC 6.4.1.3), NIST TECRDB

ATP(aq) + propanoyl-CoA(aq) + carbon dioxide(aq) = ADP(aq) + phosphate(aq) + methylmalonyl-CoA(aq)
  Kaziro Y.; Grossman A.; Ochoa S.; J. Biol. Chem.; 240 64 (1965). Method: spectrophotometry and enzymatic assay. Buffer: Tris (0.1 mol dm-3) + HCl.
  - K' 5.7, T 301.15 K, pH 8.1, rating C
ATP(aq) + propanoyl-CoA(aq) + carbon dioxide(aq) = ADP(aq) + phosphate(aq) + methylmalonyl-CoA(aq)
  Halenz D.R.; Feng J.-Y.; Hegre C.S.; Lane M.D.; J. Biol. Chem.; 237 2140 (1962). Method: spectrophotometry. Buffer: Tris (0.067 mol dm-3).
  - K' 0.0081, T 310.15 K, pH 8.15, rating B